A glycan

[Properties]
Mass: 1641.5
Composition: (Gal)2 (GlcNAc)4 (Man)3

The glycan described above: (Gal)2 (GlcNAc)4 (Man)3
KEGG glycan G02830
